Organism: Rattus norvegicus
Source: CORUM 5.0

Subunits:
1. Dlg3
2. Grik2

Complex: Dlg3-Grik2 complex